Candidate Homo sapiens genes, from OCR of the figure and alias matching: EGFR, MTOR, CDH1, SRC, FUT8, GSK3B, CTNNB1, APC, CAV1

Caption: FUT8-mediated modulation of cancer-related signaling pathways. FUT8 promotes core fucosylation of E-cadherin, altering its three-dimensional conformation. This modification inhibits Src kinase activation and enhances FAK/integrin signaling, thereby modulating cancer cell behavior, while simultaneously suppressing the Src–Akt–GSK-3β pathway. Core fucosylation of EGFR results in its aberrant activation, potentially facilitating the transmission of multiple oncogenic pathways, including Ras/MAPKK, c-Met, and Akt/mTOR. Additionally, FUT8 can induce transactivation of EGFR via the HGF/MET pathway. During TGF-β/Smad signaling activation, FUT8 increases core fucosylation of the TGF-βRI/RII complex and enhances downstream signal activity; conversely, TGF-β can induce upregulation of FUT8. The Wnt/β-catenin pathway promotes FUT8 gene transcription through activation of TCF/LEF TFs, and FUT8 in turn regulates β-catenin expression levels, although the precise mechanism remains unclear. Finally, the GPR81 complex and Cav-1 can also upregulate FUT8 by activating Wnt/β-catenin signaling. Created with BioRender.Com. EGFR, epidermal growth factor receptor; FUT8, fucosyltransferase 8; TCF/LEF, T-cell factor/lymphoid enhancer-binding factor; TF, transcription factor
Paper: Advances in cancer research on FUT8 molecular mechanisms and clinical applications. Qiancheng Ma, et al. Int J Surg. 2025 Sep;111(9). PMC12430889, F2
Pathway figure: FUT8-mediated modulation of cancer-related signaling pathways
